A drug

[Properties]
* Formula: C19H31NO2. HCl
* Exact mass: 341.2122
* Mol weight: 341.91

[Efficacy]
* Analgesic, Anti-inflammatory, Antipyretic, COX inhibitor

[Targets]
* PTGS1 (COX1)
* PTGS2 (COX2)

[Pathways of the targets]
* Arachidonic acid metabolism (hsa00590)

[Metabolism]
* Enzyme: CYP2C9

[Class]
* Anti-inflammatory
* DG01504  Nonsteroidal anti-inflammatory drug (NSAID)
* DG01908  Anti-inflammatory drug, propionic acid derivative
* Metabolizing enzyme substrate
* DG01642  CYP2C9 substrate

The drug described above: Ibuprofen trelamine hydrochloride (USAN)
KEGG drug D12598

[Classification]
* Anatomical Therapeutic Chemical (ATC) classification > C CARDIOVASCULAR SYSTEM > C01 CARDIAC THERAPY > C01E OTHER CARDIAC PREPARATIONS > C01EB Other cardiac preparations > C01EB16 Ibuprofen
* Anatomical Therapeutic Chemical (ATC) classification > G GENITO URINARY SYSTEM AND SEX HORMONES > G02 OTHER GYNECOLOGICALS > G02C OTHER GYNECOLOGICALS > G02CC Antiinflammatory products for vaginal administration > G02CC01 Ibuprofen
* Anatomical Therapeutic Chemical (ATC) classification > M MUSCULO-SKELETAL SYSTEM > M01 ANTIINFLAMMATORY AND ANTIRHEUMATIC PRODUCTS > M01A ANTIINFLAMMATORY AND ANTIRHEUMATIC PRODUCTS, NON-STEROIDS > M01AE Propionic acid derivatives > M01AE01 Ibuprofen
* Anatomical Therapeutic Chemical (ATC) classification > M MUSCULO-SKELETAL SYSTEM > M02 TOPICAL PRODUCTS FOR JOINT AND MUSCULAR PAIN > M02A TOPICAL PRODUCTS FOR JOINT AND MUSCULAR PAIN > M02AA Antiinflammatory preparations, non-steroids for topical use > M02AA13 Ibuprofen
* Anatomical Therapeutic Chemical (ATC) classification > R RESPIRATORY SYSTEM > R02 THROAT PREPARATIONS > R02A THROAT PREPARATIONS > R02AX Other throat preparations > R02AX02 Ibuprofen
* Drug groups > Anti-inflammatory > DG01504  Nonsteroidal anti-inflammatory drug (NSAID) > DG01908  Anti-inflammatory drug, propionic acid derivative > DG00245  Ibuprofen
* Drug groups > Metabolizing enzyme substrate > DG01642  CYP2C9 substrate > DG00245  Ibuprofen
* Target-based classification of drugs > Enzymes > Oxidoreductases (EC1) > Prostaglandin synthase > PTGS1 (COX1)
* Target-based classification of drugs > Enzymes > Oxidoreductases (EC1) > Prostaglandin synthase > PTGS2 (COX2)
* Drug metabolizing enzymes and transporters [br08309.html] > Drug metabolizing enzymes

[Comment]
* ATC code: C01EB16 G02CC01 M01AE01 M02AA13 R02AX02
* Chemical structure group: DG00245
* Product (DG00245): D00126<JP/US> D01122<JP> D06606<JP/US>

[Cross-references]
* CAS: 106492-87-9
* PubChem: 497621011
